Organism: Bos taurus
Type: enzyme
EC: 2.5.1.18, 5.3.3.-, 1.11.1.12
General function: Involved in glutathione transferase activity
Specific function: Conjugation of reduced glutathione to a wide number of exogenous and endogenous hydrophobic electrophiles.

Associated metabolites
Glutathione

Protein: Glutathione S-transferase A1 (gene GSTA1, UniProt Q28035, BMDBP01276)